C1x-C1y:*-O2x:C1y+C8y-C1y+C8y; O1a-O2x:*-C1y:C8y-C8y
KEGG reaction class RC02042 (atom-type changes at the reaction centre, the different atoms and the matched atoms)

## Substrate-product pairs
* Medicarpin / (-)-Vestitol

## Reactions
* Medicarpin + NADPH + H+ <=> (-)-Vestitol + NADP+ (R07739)

## Pathways
* Isoflavonoid biosynthesis (rn00943)

## Orthologs
* pterocarpan reductase [EC:1.23.1.-] (K13266)
